Ortholog: glutaredoxin domain-contaning cysteine-rich protein 2
KEGG ortholog K24294
Symbol: GRXCR2

## Diseases
Deafness, autosomal recessive (H00605)

## Functional classification
KEGG Orthology (KO) > Brite Hierarchies > Protein families: signaling and cellular processes > Cilium and associated proteins
Cilium and associated proteins > Other cilia and associated proteins > Stereociliary proteins

## Genes in model organisms
Homo sapiens (human): GRXCR2
Mus musculus (house mouse): Grxcr2
Rattus norvegicus (rat): Grxcr2
Danio rerio (zebrafish): grxcr2

## References
Avenarius MR et al. Grxcr2 is required for stereocilia morphogenesis in the cochlea. PLoS One 13:e0201713 (2018) PMID:30157177
